Curated chemical-gene interactions, Comparative Toxicogenomics Database
Organism: Rattus norvegicus

The compound results in increased expression of mRNA:
- Acot2, Actb, Ak1, Aldh6a1, Aldoa, Aplp2, Atp1a1, Bhlhe40, Calr, Camk2d, Canx, Ccl2, Ccnd2, Cd36, Cdh2, Cebpd, Cirbp, Cox5b, Cpt1b, Crk, Ctsc, Cttnbp2, Cxcl2, Dlat, Dnaja1, Dnm1l, Egr1, Ensa, Ets1, F2rl1, Fez2, Fgf1, Fos, Gas5, Gch1, Gclc, Ghr, Gna12, Gosr1, Gstm2, Gstp1, Gyg1, RT1-S3, Hadha, Hbb-b1, Hivep2, Hk1, Hk2, Hmox1, Homer1, Hspa2, Hspa9, Hsph1, Il6st, Jak2, Junb, Jund, Kdr, Kitlg, Klf9, Map3k8, Mapk14, Mapre1, Msn, Nucleolin, Nedd4, Nptn, P4hb, Pde4b, Pdha1, Pdk4, Pdlim5, Pebp1, Pfkm, Pgm1, Ppat, Ppm1b, Ppp2ca, Ppp3r1, Prdx6, Prkce, Psmb5, Pygb, Rab12, Rab1b, Rab5a, Rab7a, Rhoc, Rpl17, Rxrg, Ryr2, Selp, Slc8a1, Snap23, Socs3, Sod2, Tfrc, Tgoln2, Tle4, Tle5, Tmed2, Tspan8, Txnrd1, Ugcg, Uqcrfs1, Vcam1, Vdac1, Vegfa, Zeb1, Zfp36 (PMID 16214533)

The compound results in decreased expression of mRNA:
- Adgrl2, Areg, C1qb, Ccnd1, Cd38, Ces1d, Clec10a, Dcn, Dusp1, Dusp6, Eln, Fabp5, Fev, Gatm, Gk, Gsta1, Hivep1, Hmgb1, Hmgcs2, Id3, Igf1, Igfbp3, Il18, Kcnj8, Meox2, Myl12b, Nr4a1, Or10al4b, Pla2g2a, Psmb9, Ptpra, Ralbp1, RT1-Bb, Slc1a1, Slc6a6, Sparc, Tuba1a (PMID 16214533)

The compound results in increased expression of protein:
- Jak2, Mapk14 (PMID 16214533)

Compound: St. Thomas' Hospital cardioplegic solution (MeSH C041711)
